Increase, Adipose lipolysis leads to Increased, Fatty acid influx
Key event relationship 3743, AOP-Wiki
Upstream event: Increase, Adipose lipolysis
Downstream event: Increased, Fatty acid influx

Part of:
- Increased 11β-Hydroxysteroid dehydrogenase type 1 activity leading to MASLD progression via insulin resistance-associated mitochondrial dysfunction (AOP 624)
- Increased 11β-Hydroxysteroid dehydrogenase type 1 activity leading to MASLD progression via insulin resistance-associated oxidative stress (AOP 625)
- Increased 11β-Hydroxysteroid dehydrogenase type 1 activity leading to MASLD progression via insulin resistance-associated endoplasmic reticulum stress (AOP 626)